Relations of Homo sapiens HEXA in Recon X, through Pathway Commons
The pairs below are inferred automatically from reactions and complexes. Any citations are for those, not for the pair itself.

HEXA catalyses a step that follows the step catalysed by CTSA [PMID 39554, 1755850, 1794986, 1953646, 2111707, 3143362 and 10 more]; GALNS [PMID 39554, 1755850, 1794986, 1953646, 2111707, 3143362 and 10 more]; GLB1 [PMID 39554, 1755850, 1794986, 1953646, 2111707, 3143362 and 10 more]; GUSB [PMID 3468507, 3924735, 3987656, 8993162, 10336991, 11707436 and 2 more]; NEU1 [PMID 39554, 1755850, 1794986, 1953646, 2111707, 3143362 and 10 more].
HEXA catalyses a step that precedes the step catalysed by CTSA [PMID 39554, 1755850, 1794986, 1953646, 2111707, 3143362 and 10 more]; GALNS [PMID 39554, 1755850, 1794986, 1953646, 2111707, 3143362 and 10 more]; GLB1 [PMID 39554, 1755850, 1794986, 1953646, 2111707, 3143362 and 10 more]; GUSB [PMID 2971395, 3468507, 3924735, 3987656, 7680524, 8111413 and 8 more]; MAN2B1 [PMID 8910458, 8993162, 10336991, 11707436, 12706724]; NEU1 [PMID 39554, 1755850, 1794986, 1953646, 2111707, 3143362 and 10 more]; STS [PMID 1606923, 2969800, 8993162, 10049998, 10336991, 11707436 and 2 more].
HEXA controls consumption of N,N'-diacetylchitobiose [PMID 758959, 2423070, 6219664, 10481922].
HEXA controls production of 3-(4-deoxy-beta-D-gluc-4-enosyluronic acid)-N-acetyl-D-glucosamine [PMID 10336991, 11707436, 12562784]; N-acetyl-D-galactosamine [PMID 527942, 1720305, 1915858, 2965147, 2970528, 2971395 and 15 more]; aldehydo-N-acetyl-D-glucosamine [PMID 758959, 2423070, 2971395, 6219664, 8993162, 10336991 and 4 more]; sulfate [PMID 8993162, 10336991, 11707436, 12706724].
HEXA is in a complex with HEXB [PMID 6458607, 11707436, 14681455, 16698036, 25645918].